Esp22 (MGI:MGI:5510833)
GO-CAM causal activity model. Organism: Mus musculus.

Annotated activities:
- Esp22 acts causally upstream of or within negative regulation of male mating behavior [genetic interaction: PMID 24089208]
- Esp22 has pheromone activity [sequence similarity: PMID 24089208]
- Esp22 has pheromone activity; occurs in vomeronasal sensory neuron [direct assay: PMID 24089208]
Other statements:
- Esp22 (located in extracellular region (part of acinar cell; part of lacrimal gland)) [direct assay: PMID 24089208]
- Esp22 (located in extracellular region) [sequence similarity: PMID 24089208]